MAP3K11: pathway-derived functional interactions
Reactome functional interaction network. Organism: Homo sapiens.

- MAP3K11 acts on [activation] ARAF, BRAF, CEBPB, HRAS, KRAS, MAP3K1, NRAS, RAF1, YWHAB.
- MAP3K11 acts on and is inhibited (-) by [activation, inhibition] BRAP, KSR1, MARK3.
- MAP3K11 is acted on by [activation, same complex, shared input] CDC42.
- MAP3K11 is acted on by [activation] IFNG, IFNGR1, JAK1, JAK2, RAC1.
- MAP3K11 is functionally linked, without direction, to [same complex, shared input] DAB1, FYN, LRP8, RELN, RHOG.
- MAP3K11 is functionally linked, without direction, to [same complex] ARHGEF2, MAP2K7, MAPK8, MAPK8IP1.
- MAP3K11 is functionally linked, without direction, to [same reaction] MAPK1, MAPK3.